LMO2: innate immunity interactions
Curated in InnateDB. Organism: Homo sapiens.

- GATA3 physically associates with LMO2 (RBTN2) (physical association). pull down, PMID 9020185
- LMO2 physically associates with RELA (physical association). pull down, epithelial cell, embryonic kidney cell line, PMID 21988832